Kinetic measurements of one enzymatic reaction
Apis mellifera: alpha-glucosidase (EC 3.2.1.20), Q17058. Source: Purification and substrate specificity of honeybee, Apis mellifera L., alpha-glucosidase III (PMID 11515546).
  forward direction; rate law Michaelis-Menten; pH 5.5, 35 °C; concentration(unknown compound) 0.0012 mg/ml, Vmax 0.3567 g/(s g, Km(Maltotriose) 0.01 M, kcat/Km(Maltotriose) 1.35e+04 M^-1 s^-1, concentration(Maltotriose) 0.0025 to 0.02 M, kcat 135 s^-1
Aspergillus nidulans: alpha-glucosidase (EC 3.2.1.20).
  forward direction; rate law Michaelis-Menten; recombinant; pH 5.5, 45 °C; kcat/Km(Maltotriose) 1.2e+05 M^-1 s^-1, kcat 30 s^-1, Km(Maltotriose) 0.00026 M
Bacillus sp.: alpha-glucosidase (EC 3.2.1.20).
  forward direction; recombinant; pH 6, 55 °C; Km(Maltotriose) 0.0133 M, Vmax 0.001488 mol s^-1 g^-1
Homo sapiens: alpha-amylase (EC 3.2.1.1), AMY2A (P04746). Source: Structural and mechanistic studies of chloride induced activation of human pancreatic alpha-amylase (PMID 15722449).
  forward direction; tissue pancreas; inhibited by Acarbose; rate law Michaelis-Menten; recombinant; pH 7, 30 °C; concentration(Maltotriose) 0.0009 to 0.015 M, Ki(Acarbose) 5e-06 M, Km(Maltotriose) 0.00074 M, kcat 2.98 s^-1
  forward direction; tissue pancreas; inhibited by Acarbose; rate law Michaelis-Menten; recombinant; pH 7, 30 °C; concentration(Maltotriose) 0.0001 to 0.003 M, kcat 0.87 s^-1, Km(Maltotriose) 0.0006 M, Ki(Acarbose) 6e-06 M
Mortierella alliacea: alpha-glucosidase (EC 3.2.1.20), agdA (Q876Z7). Source: Purification and characterization of a novel fungal alpha-glucosidase from Mortierella alliacea with high starch-hydrolytic activity (PMID 12506981).
  forward direction; rate law Michaelis-Menten; pH 5, 37 °C; Km(Maltotriose) 0.0027 M, concentration(unknown compound) 0.0082 mg/ml, Vmax 0.111 g/(s g, kcat/Km(Maltotriose) 2.14e+04 M^-1 s^-1, kcat 56.8 s^-1
Oryctolagus cuniculus: alpha-glucosidase (EC 3.2.1.20).
  forward direction; rate law Substrate inhibition; pH 7, 37 °C; Vmax/Km(Maltotriose) 0.01717 s^-1, Km(Maltotriose) 0.0003 ± 2e-05 M, Vmax 5.167e-06 ± 3.333e-07 M s^-1, Ki(Maltotriose) 0.0015 M
Solanum tuberosum: alpha-glucosidase (EC 3.2.1.20), mal2 (Q9LEC9). Source: Copy-DNA cloning and characterisation of a potato alpha-glucosidase: expression in Escherichia coli and effects of down-regulation in transgenic potato (PMID 11469591).
  forward direction; tissue stolon; recombinant; pH 6.8, 30 °C; concentration(Maltotriose) 0.001 to 0.1 M, kcat 100.4 s^-1, Km(Maltotriose) 0.0069 M, concentration(unknown compound) 0.015 mg/ml
Sulfolobus solfataricus: alpha-D-xyloside xylohydrolase (EC 3.2.1.177), xylS (Q9P999). Source: Identification and molecular characterization of the first alpha -xylosidase from an archaeon (PMID 10801892).
  forward direction; recombinant; pH 5.5, 65 °C; kcat/Km(Maltotriose) 270 M^-1 s^-1, concentration(unknown compound) 0.005 to 0.01 mg/ml, concentration(Maltotriose) 0.002 to 0.3 M, Km(Maltotriose) 0.00345 ± 0.00097 M, kcat 0.92 ± 0.04 s^-1

Reaction: H2O + Maltotriose <-> alpha-D-Glucose + Maltose (SABIO-RK)